Candidate Homo sapiens genes, from OCR of the figure and alias matching: PTEN, MTOR, PDK1, TSC2, TSC1

Caption: Schematic overview of the mTOR signaling pathway with the target position of drugs.
Paper: Targeting the mTOR pathway in hepatocellular carcinoma: Current state and future trends. Matthias S. Matter, et al. J Hepatol. ;60(4):855-865. PMC3960348, F2
Pathway figure: Schematic overview of the mTOR signaling pathway with the target position of drugs
